MNXR179535: RXN-8357

Reaction: pheophytin a (MNXM1363632) = Pheophorbide a (MNXM1364549) + phytol (MNXM2712)
Not balanced or not checked.

The same reaction in each source database:
- ModelSEED rxn30960 (RXN-8357; reac_1081): Pheophytins = Phytol + Pheophorbide a
